BLK (Homo sapiens): relations recorded in Comparative Toxicogenomics Database
Pathway Commons computed the links between genes from records about chemicals. Many just mean that two genes share a chemical or a treatment in the cited papers.

BLK changes the state of HPRT1 [PMID 36435412]; PARP1 [PMID 36435412]; TIMELESS [PMID 36435412].
BLK is affected by Arsenic [PMID 19962721]; CGP 52608 [PMID 28238834]; Zinc deficiency [PMID 15226459]; aflatoxin B1 [PMID 27153756]; benzo[a]pyrene [PMID 27901495]; benzo[e]pyrene [PMID 30157460]; bortezomib [PMID 20977926]; carmustine [PMID 15980968]; fluoride salt [PMID 19962721]; methapyrilene [PMID 30157460]; paracetamol [PMID 22230336]; ponatinib [PMID 19878872]; rigosertib [PMID 25472472]; temozolomide [PMID 31758290]; testosterone [PMID 33359661]; zinc sulfate [PMID 15226459].
BLK is in a complex with RORA.